RAD52-ERCC4-ERCC1 complex
Homo sapiens, CORUM

Rad52-XPF-ERCC1 complex processes recombination intermediates generated during the repair of DNA double strand breaks.

Functions: nucleus; DNA repair; DNA catabolic process; DNA recombination
Disease: ERCC4 is involved in xeroderma pigmentosum group F.
Purification: affinity chromatography technology; anti bait coimmunoprecipitation
Reference: PMID 14734547

Subunits (3):
- ERCC1 (ERCC excision repair 1, endonuclease non-catalytic subunit): DNA excision repair protein ERCC-1
- ERCC4 (ERCC excision repair 4, endonuclease catalytic subunit): DNA repair endonuclease XPF
- RAD52 (RAD52 DNA repair protein): DNA repair protein RAD52 homolog
